Drug: Ibalizumab (USAN/INN)
KEGG drug D09575
Also called: Ibalizumab-uiyk; Trogarzo (TN)

Properties
* Type: Peptide Monoclonal antibody
* Sequence: (Heavy chain) QVQLQQSGPE VVKPGASVKM SCKASGYTFT SYVIHWVRQK PGQGLDWIGY INPYNDGTDY DEKFKGKATL TSDTSTSTAY MELSSLRSED TAVYYCAREK DNYATGAWFA YWGQGTLVTV SSASTKGPSV FPLAPCSRST SESTAALGCL VKDYFPEPVT VSWNSGALTS GVHTFPAVLQ SSGLYSLSSV VTVPSSSLGT KTYTCNVDHK PSNTKVDKRV ESKYGPPCPS CPAPEFLGGP SVFLFPPKPK DTLMISRTPE VTCVVVDVSQ EDPEVQFNWY VDGVEVHNAK TKPREEQFNS TYRVVSVLTV LHQDWLNGKE YKCKVSNKGL PSSIEKTISK AKGQPREPQV YTLPPSQEEM TKNQVSLTCL VKGFYPSDIA VEWESNGQPE NNYKTTPPVL DSDGSFFLYS RLTVDKSRWQ EGNVFSCSVM HEALHNHYTQ KSLSLSLGK (Light chain) DIVMTQSPDS LAVSLGERVT MNCKSSQSLL YSTNQKNYLA WYQQKPGQSP KLLIYWASTR ESGVPDRFSG SGSGTDFTLT ISSVQAEDVA VYYCQQYYSY RTFGGGTKLE IKRTVAAPSV FIFPPSDEQL KSGTASVVCL LNNFYPREAK VQWKVDNALQ SGNSQESVTE QDSKDSTYSL SSTLTLSKAD YEKHKVYACE VTHQGLSSPV TKSFNRGEC

Efficacy
* Antiviral, HIV fusion inhibitor, Anti-CD4 antibody

Diseases
* HIV-1 infection

Targets
* CD4

Pathways of the targets
* Viral life cycle - HIV-1 (hsa03250)
* Cytokine-cytokine receptor interaction (hsa04060)
* Cell adhesion molecule (CAM) interaction (hsa04514)
* T cell receptor signaling pathway (hsa04660)
* Human immunodeficiency virus 1 infection (hsa05170)

Classification
* Anatomical Therapeutic Chemical (ATC) classification > J ANTIINFECTIVES FOR SYSTEMIC USE > J05 ANTIVIRALS FOR SYSTEMIC USE > J05A DIRECT ACTING ANTIVIRALS > J05AX Other antivirals > J05AX23 Ibalizumab
* USP drug classification > Antivirals > Anti-HIV Agents, Other > Ibalizumab
* Target-based classification of drugs > Cell surface molecules and ligands > Other cell surface molecules > CD molecules > CD4
* Antimicrobials > Antivirals > Entry, fusion or uncoating inhibitor > CD4 antibody
* New drug approvals in the USA [br08319.html] > New molecular entities and new therapeutic biological products
* New drug approvals in Europe [br08329.html] > European public assessment reports (EPAR) authorised medicine
* New drug approvals in the USA, Europe and Japan [br08328.html] > Approval dates by FDA, EMA and PMDA

Comment
* Treatment of HIV/AIDS in HIV-1 infected patients
* ATC code: J05AX23
* Product: D09575<US>

Cross-references
* CAS: 680188-33-4
* PubChem: 124490315
